gamma-butyrobetaine (cpd00870) in ModelSEED biochemistry

formula C7H15NO2, charge 0, mass 145.0; SMILES C[N+](C)(C)CCCC(=O)[O-]; InChIKey JHPNVNIEXXLNTR-UHFFFAOYSA-N

Synonyms: 3-carboxypropyl-trimethyl-ammonium; 4-(N-trimethylamino)butyrate; 4-(trimethylamino)butanoate; 4-(trimethylammonio)butanoate; 4-(trimethylammonio)butanoic acid; 4-Trimethylammoniobutanoate; 4-butyrobetaine; 4-trimethylammoniobutanoate

KEGG C01181; MetaCyc GAMMA-BUTYROBETAINE; ChEBI 16244; BiGG 4tmeabutn, gbbtn

Formed in:
- H2O + NAD + 4-Trimethylammoniobutanal => NADH + 2 H+ + gamma-butyrobetaine (rxn02350, EC 1.2.1.3, 1.2.1.47)
- H2O [inside] + ATP [inside] + gamma-butyrobetaine [outside] => ADP [inside] + Phosphate [inside] + H+ [inside] + gamma-butyrobetaine [inside] (rxn05570)
- Carnitine + gamma-butyrobetainyl-CoA <=> gamma-butyrobetaine + Carnitinyl-CoA (rxn08254, EC 2.8.3.-, 2.8.3.21)
- Carnitine [outside] + gamma-butyrobetaine [inside] <=> Carnitine [inside] + gamma-butyrobetaine [outside] (rxn08263)
- gamma-butyrobetaine [inside] <=> gamma-butyrobetaine [outside] (rxn08595)
- H2O + NAD + 4-Trimethylammoniobutanal <=> NADH + H+ + gamma-butyrobetaine (rxn31371, EC 1.2.1.3)
Consumed in:
- O2 + 2-Oxoglutarate + gamma-butyrobetaine => CO2 + Succinate + Carnitine (rxn01727, EC 1.14.11.1)
- O2 + 2-Oxoglutarate + gamma-butyrobetaine => CO2 + Succinate + D-Carnitine (rxn15330, EC 1.14.11.1)
- gamma-butyrobetaine + Acceptor <=> 4-(Trimethylammonio)but-2-enoate + Donor-H2 (rxn19328, EC 1.3.99.-)
- O2 + 2-Oxoglutarate + gamma-butyrobetaine => CO2 + Succinate + Carnitine (rxn39339)
- O2 + H+ + gamma-butyrobetaine + NADH-P-OR-NOP <=> H2O + 4-Oxobutanoate + (CH3)3N + NAD-P-OR-NOP (rxn41998, EC 1.14.13.239)
- ATP + CoA + gamma-butyrobetaine <=> PPi + AMP + gamma-butyrobetainyl-CoA (rxn53999)
- NADH + O2 + H+ + gamma-butyrobetaine => H2O + NAD + 4-Oxobutanoate + (CH3)3N (rxn54480)
- Acetyl-CoA + gamma-butyrobetaine <=> Acetate + gamma-butyrobetainyl-CoA (rxn58655)
- ATP + CoA + gamma-butyrobetaine <=> ADP + Phosphate + gamma-butyrobetainyl-CoA (rxn59640)